11,20-dihydroxysugiol (cpd33660) in ModelSEED biochemistry

formula C20H28O4, charge 0, mass 332.439; SMILES CC(C)c1cc2c(c(O)c1O)[C@@]1(CO)CCCC(C)(C)[C@@H]1CC2=O; InChIKey PUXJVXOVZKVJTD-MGPUTAFESA-N

Synonyms: (4aR,10aS)-2,3,4,4a,10,10a-hexahydro-5,6-dihydroxy-4a-(hydroxymethyl)-1,1-dimethyl-7-(1-methylethyl)phenanthren-9(1H)-one; 11,12,20-trihydroxyabieta-8,11,13-trien-7-one

MetaCyc CPD-20270; ChEBI 138963

Formed in:
- O2 + Reduced flavin + 11-hydroxysugiol <=> H2O + H+ + Flavin + 11,20-dihydroxysugiol (rxn46299)
- O2 + 11-hydroxysugiol + reduced [NADPH--hemoprotein reductase] <=> H2O + H+ + 11,20-dihydroxysugiol + oxidized [NADPH--hemoprotein reductase] (rxn53901)